One lipid class (a kind of Ganglioside GT1c), from SwissLipids.
SMILES: [C@@]1(O[C@]([C@@H]([C@H](C1)O)NC(C)=O)([C@@H]([C@H](O[C@]2(O[C@]([C@@H]([C@H](C2)O)NC(C)=O)([C@@H]([C@@H](CO)O[C@]3(O[C@]([C@@H]([C@H](C3)O)NC(C)=O)([C@@H]([C@@H](CO)O)O)[H])C(=O)[O-])O)[H])C(=O)[O-])CO)O)[H])(C([O-])=O)O[C@H]4[C@H]([C@H](O[C@H]([C@@H]4O)O[C@@H]5[C@H](O[C@@H](OC[C@@H]([C@@H](/C=C/CCCCCCCCCCCCCCC)O)NC(=O)*)[C@@H]([C@H]5O)O)CO)CO)O[C@H]6[C@@H]([C@H]([C@@H](O)[C@H](O6)CO)O[C@H]7[C@@H]([C@@H](O)[C@H]([C@H](O7)CO)O)O)NC(C)=O

Together, these records describe Ganglioside GT1c(d20:1(4E)).